HOP1 (SGD:S000001334)
GO-CAM causal activity model. Organism: Saccharomyces cerevisiae S288C.

Annotated activities:
- HOP1 has ATP binding [direct assay: PMID 39727188]
- HOP1 has ATP-dependent activity [direct assay: PMID 39727188]
- HOP1 has chromatin binding; part of activation of reciprocal meiotic recombination [direct assay, mutant phenotype: PMID 38332377]
- HOP1 has four-way junction DNA binding [direct assay: PMID 17027027]
- HOP1 acts in meiotic recombination checkpoint signaling [genetic interaction: PMID 10848609]
- HOP1 acts in homologous chromosome pairing at meiosis [mutant phenotype: PMID 2107981]
- HOP1 acts in synaptonemal complex assembly [mutant phenotype: PMID 2653960]
- HOP1 has zinc ion binding [automatically integrated combinatorial: PMID 30358795]
Other statements:
- HOP1 (located in condensed nuclear chromosome) [direct assay: PMID 2107981]
- HOP1 (located in lateral element) [physical interaction: PMID 9060462]
- HOP1 (located in nucleus) [direct assay: PMID 23841450]